Organism: Homo sapiens

Regulation collected from pathway and interaction resources:
1. MMP14 (Matrix metalloproteinase-14) acts on [this gene product] [HPRD, HPRD-phos; PMID 8663255]
2. Signalling regulators without a cited paper, each activates [this gene product]: BMP2, CITED2, CXCL12, ESR2, HMGB1, IFNG, MAPK3, PLG, S100A4, TGFB1, TLR9, TNF [Wang]
3. Signalling regulators without a cited paper, each inhibits [this gene product]: HDAC4 [Wang]
4. JUN (Transcription factor Jun) induces transcription of [this gene product] [DoRothEA-A, ExTRI, GEREDB, HOCOMOCO, NTNU.Curated, PAZAR, Pavlidis2021, RegNetwork, SIGNOR, TFactS, TRED, TRRUST, DoRothEA confidence A; PMID 10779518, 10830307, 10891395, 10911363, 11274169, 11641401, 11689447, 11691923, 11852231, 12032154, 12460732, 14575638, 14686613, 15063796, 15084595, 15994313, 16023836, 16919424, 17626252, 17822788, 17905570, 19038372, 19126648, 19783677, 20067416, 20338993, 21461405, 22128168, 22158614, 8957070, 9119388, 9138284, 9212062, 9334186, 9989817]
5. FOSB+JUN complex induces transcription of [this gene product] [DoRothEA-A, ExTRI, GEREDB, NTNU.Curated, Pavlidis2021, SIGNOR, TFactS, TRRUST; PMID 10779518, 10830307, 10891395, 10911363, 11274169, 11641401, 11689447, 11691923, 11852231, 12032154, 12460732, 14575638, 14686613, 15063796, 15084595, 16023836, 16144844, 16919424, 17626252, 17822788, 19038372, 19126648, 19783677, 20067416, 20338993, 21461405, 22128168, 22158614, 9119388, 9138284, 9212062, 9989817]
6. FOSB+JUNB complex induces transcription of [this gene product] [DoRothEA-A, ExTRI, GEREDB, NTNU.Curated, Pavlidis2021, SIGNOR, TFactS, TRRUST; PMID 10779518, 10830307, 10891395, 10911363, 11274169, 11641401, 11689447, 11691923, 11852231, 12032154, 12460732, 14575638, 14686613, 15063796, 15084595, 16023836, 16144844, 16919424, 17626252, 17822788, 19038372, 19126648, 19783677, 20067416, 20338993, 21461405, 22128168, 22158614, 9119388, 9138284, 9212062, 9989817]
7. FOSB+JUND complex induces transcription of [this gene product] [DoRothEA-A, ExTRI, GEREDB, NTNU.Curated, Pavlidis2021, SIGNOR, TFactS, TRRUST; PMID 10779518, 10830307, 10891395, 10911363, 11274169, 11641401, 11689447, 11691923, 11852231, 12032154, 12460732, 14575638, 14686613, 15063796, 15084595, 16023836, 16144844, 16919424, 17626252, 17822788, 19038372, 19126648, 19783677, 20067416, 20338993, 21461405, 22128168, 22158614, 9119388, 9138284, 9212062, 9989817]
8. FOSL1+JUN complex induces transcription of [this gene product] [DoRothEA-A, ExTRI, GEREDB, NTNU.Curated, Pavlidis2021, SIGNOR, TFactS, TRRUST; PMID 10779518, 10830307, 10891395, 10911363, 11274169, 11641401, 11689447, 11691923, 11852231, 12032154, 12460732, 14575638, 14686613, 15063796, 15084595, 16023836, 16144844, 16919424, 17626252, 17822788, 19038372, 19126648, 19783677, 20067416, 20338993, 21461405, 22128168, 22158614, 9119388, 9138284, 9212062, 9989817]
9. FOSL1+JUNB complex induces transcription of [this gene product] [DoRothEA-A, ExTRI, GEREDB, NTNU.Curated, Pavlidis2021, SIGNOR, TFactS, TRRUST; PMID 10779518, 10830307, 10891395, 10911363, 11274169, 11641401, 11689447, 11691923, 11852231, 12032154, 12460732, 14575638, 14686613, 15063796, 15084595, 16023836, 16144844, 16919424, 17626252, 17822788, 19038372, 19126648, 19783677, 20067416, 20338993, 21461405, 22128168, 22158614, 9119388, 9138284, 9212062, 9989817]
10. FOSL1+JUND complex induces transcription of [this gene product] [DoRothEA-A, ExTRI, GEREDB, NTNU.Curated, Pavlidis2021, SIGNOR, TFactS, TRRUST; PMID 10779518, 10830307, 10891395, 10911363, 11274169, 11641401, 11689447, 11691923, 11852231, 12032154, 12460732, 14575638, 14686613, 15063796, 15084595, 16023836, 16144844, 16919424, 17626252, 17822788, 19038372, 19126648, 19783677, 20067416, 20338993, 21461405, 22128168, 22158614, 9119388, 9138284, 9212062, 9989817]
11. FOSL2+JUN complex induces transcription of [this gene product] [DoRothEA-A, ExTRI, GEREDB, NTNU.Curated, Pavlidis2021, SIGNOR, TFactS, TRRUST; PMID 10779518, 10830307, 10891395, 10911363, 11274169, 11641401, 11689447, 11691923, 11852231, 12032154, 12460732, 14575638, 14686613, 15063796, 15084595, 16023836, 16144844, 16919424, 17626252, 17822788, 19038372, 19126648, 19783677, 20067416, 20338993, 21461405, 22128168, 22158614, 9119388, 9138284, 9212062, 9989817]
12. FOSL2+JUNB complex induces transcription of [this gene product] [DoRothEA-A, ExTRI, GEREDB, NTNU.Curated, Pavlidis2021, SIGNOR, TFactS, TRRUST; PMID 10779518, 10830307, 10891395, 10911363, 11274169, 11641401, 11689447, 11691923, 11852231, 12032154, 12460732, 14575638, 14686613, 15063796, 15084595, 16023836, 16144844, 16919424, 17626252, 17822788, 19038372, 19126648, 19783677, 20067416, 20338993, 21461405, 22128168, 22158614, 9119388, 9138284, 9212062, 9989817]
13. FOSL2+JUND complex induces transcription of [this gene product] [DoRothEA-A, ExTRI, GEREDB, NTNU.Curated, Pavlidis2021, SIGNOR, TFactS, TRRUST; PMID 10779518, 10830307, 10891395, 10911363, 11274169, 11641401, 11689447, 11691923, 11852231, 12032154, 12460732, 14575638, 14686613, 15063796, 15084595, 16023836, 16144844, 16919424, 17626252, 17822788, 19038372, 19126648, 19783677, 20067416, 20338993, 21461405, 22128168, 22158614, 9119388, 9138284, 9212062, 9989817]
14. FOS+JUN complex induces transcription of [this gene product] [DoRothEA-A, ExTRI, GEREDB, NTNU.Curated, Pavlidis2021, SIGNOR, TFactS, TRRUST; PMID 10779518, 10830307, 10891395, 10911363, 11274169, 11641401, 11689447, 11691923, 11852231, 12032154, 12460732, 14575638, 14686613, 15063796, 15084595, 16023836, 16144844, 16919424, 17626252, 17822788, 19038372, 19126648, 19783677, 20067416, 20338993, 21461405, 22128168, 22158614, 9119388, 9138284, 9212062, 9989817]
15. FOS+JUNB complex induces transcription of [this gene product] [DoRothEA-A, ExTRI, GEREDB, NTNU.Curated, Pavlidis2021, SIGNOR, TFactS, TRRUST; PMID 10779518, 10830307, 10891395, 10911363, 11274169, 11641401, 11689447, 11691923, 11852231, 12032154, 12460732, 14575638, 14686613, 15063796, 15084595, 16023836, 16144844, 16919424, 17626252, 17822788, 19038372, 19126648, 19783677, 20067416, 20338993, 21461405, 22128168, 22158614, 9119388, 9138284, 9212062, 9989817]
16. FOS+JUND complex induces transcription of [this gene product] [DoRothEA-A, ExTRI, GEREDB, NTNU.Curated, Pavlidis2021, SIGNOR, TFactS, TRRUST; PMID 10779518, 10830307, 10891395, 10911363, 11274169, 11641401, 11689447, 11691923, 11852231, 12032154, 12460732, 14575638, 14686613, 15063796, 15084595, 16023836, 16144844, 16919424, 17626252, 17822788, 19038372, 19126648, 19783677, 20067416, 20338993, 21461405, 22128168, 22158614, 9119388, 9138284, 9212062, 9989817]
17. JUN complex induces transcription of [this gene product] [DoRothEA-A, ExTRI, GEREDB, NTNU.Curated, Pavlidis2021, SIGNOR, TFactS, TRRUST; PMID 10779518, 10830307, 10891395, 10911363, 11274169, 11641401, 11689447, 11691923, 11852231, 12032154, 12460732, 14575638, 14686613, 15063796, 15084595, 16023836, 16144844, 16919424, 17626252, 17822788, 19038372, 19126648, 19783677, 20067416, 20338993, 21461405, 22128168, 22158614, 9119388, 9138284, 9212062, 9989817]
18. JUNB complex induces transcription of [this gene product] [DoRothEA-A, ExTRI, GEREDB, NTNU.Curated, Pavlidis2021, SIGNOR, TFactS, TRRUST; PMID 10779518, 10830307, 10891395, 10911363, 11274169, 11641401, 11689447, 11691923, 11852231, 12032154, 12460732, 14575638, 14686613, 15063796, 15084595, 16023836, 16144844, 16919424, 17626252, 17822788, 19038372, 19126648, 19783677, 20067416, 20338993, 21461405, 22128168, 22158614, 9119388, 9138284, 9212062, 9989817]
19. JUNB+JUND complex induces transcription of [this gene product] [DoRothEA-A, ExTRI, GEREDB, NTNU.Curated, Pavlidis2021, SIGNOR, TFactS, TRRUST; PMID 10779518, 10830307, 10891395, 10911363, 11274169, 11641401, 11689447, 11691923, 11852231, 12032154, 12460732, 14575638, 14686613, 15063796, 15084595, 16023836, 16144844, 16919424, 17626252, 17822788, 19038372, 19126648, 19783677, 20067416, 20338993, 21461405, 22128168, 22158614, 9119388, 9138284, 9212062, 9989817]
20. JUND complex induces transcription of [this gene product] [DoRothEA-A, ExTRI, GEREDB, NTNU.Curated, Pavlidis2021, SIGNOR, TFactS, TRRUST; PMID 10779518, 10830307, 10891395, 10911363, 11274169, 11641401, 11689447, 11691923, 11852231, 12032154, 12460732, 14575638, 14686613, 15063796, 15084595, 16023836, 16144844, 16919424, 17626252, 17822788, 19038372, 19126648, 19783677, 20067416, 20338993, 21461405, 22128168, 22158614, 9119388, 9138284, 9212062, 9989817]
21. JUN+JUNB complex induces transcription of [this gene product] [DoRothEA-A, ExTRI, GEREDB, NTNU.Curated, Pavlidis2021, SIGNOR, TFactS, TRRUST; PMID 10779518, 10830307, 10891395, 10911363, 11274169, 11641401, 11689447, 11691923, 11852231, 12032154, 12460732, 14575638, 14686613, 15063796, 15084595, 16023836, 16144844, 16919424, 17626252, 17822788, 19038372, 19126648, 19783677, 20067416, 20338993, 21461405, 22128168, 22158614, 9119388, 9138284, 9212062, 9989817]
22. JUN+JUND complex induces transcription of [this gene product] [DoRothEA-A, ExTRI, GEREDB, NTNU.Curated, Pavlidis2021, SIGNOR, TFactS, TRRUST; PMID 10779518, 10830307, 10891395, 10911363, 11274169, 11641401, 11689447, 11691923, 11852231, 12032154, 12460732, 14575638, 14686613, 15063796, 15084595, 16023836, 16144844, 16919424, 17626252, 17822788, 19038372, 19126648, 19783677, 20067416, 20338993, 21461405, 22128168, 22158614, 9119388, 9138284, 9212062, 9989817]
23. RUNX2 (Runt-related transcription factor 2) induces transcription of [this gene product] [ExTRI, KEGG, NTNU.Curated, SIGNOR, TFactS, TRRUST, DoRothEA confidence A; PMID 10330183, 10671545, 10891395, 11641401, 11691923, 14982932, 15084595, 15564063, 16144844, 16166639, 16636074, 19121369, 19423655, 19649655, 20870727, 21461405, 22095691]
24. ETS1 (Protein C-ets-1) induces transcription of [this gene product] [DoRothEA-A, ExTRI, GEREDB, NTNU.Curated, PAZAR, SIGNOR, TRRUST, DoRothEA confidence A; PMID 11852231, 16127276, 18639639, 22270366, 8683934, 9138284]
25. ETV4 (ETS translocation variant 4) induces transcription of [this gene product] [ExTRI, NTNU.Curated, RegNetwork, TRED, DoRothEA confidence D; PMID 10915220, 17612627, 19014879, 9119388, 9537651, 9888461]
26. FOS (Protein c-Fos) induces transcription of [this gene product] [ExTRI, JASPAR, KEGG, NTNU.Curated, RegNetwork, TRED, DoRothEA confidence C; PMID 10779518, 11641401, 12460732, 14575638, 19038372, 19126648]
27. NFKB1 complex induces transcription of [this gene product] [ExTRI, GEREDB, TRRUST; PMID 11023661, 12734180, 19022820, 19783677, 20064247]
28. NFKB1+NFKB2 complex induces transcription of [this gene product] [ExTRI, GEREDB, TRRUST; PMID 11023661, 12734180, 19022820, 19783677, 20064247]
29. NFKB1+REL complex induces transcription of [this gene product] [ExTRI, GEREDB, TRRUST; PMID 11023661, 12734180, 19022820, 19783677, 20064247]
30. NFKB1+RELA complex induces transcription of [this gene product] [ExTRI, GEREDB, TRRUST; PMID 11023661, 12734180, 19022820, 19783677, 20064247]
31. NFKB1+RELB complex induces transcription of [this gene product] [ExTRI, GEREDB, TRRUST; PMID 11023661, 12734180, 19022820, 19783677, 20064247]
32. NFKB2 complex induces transcription of [this gene product] [ExTRI, GEREDB, TRRUST; PMID 11023661, 12734180, 19022820, 19783677, 20064247]
33. NFKB2+REL complex induces transcription of [this gene product] [ExTRI, GEREDB, TRRUST; PMID 11023661, 12734180, 19022820, 19783677, 20064247]
34. NFKB2+RELA complex induces transcription of [this gene product] [ExTRI, GEREDB, TRRUST; PMID 11023661, 12734180, 19022820, 19783677, 20064247]
35. NFKB2+RELB complex induces transcription of [this gene product] [ExTRI, GEREDB, TRRUST; PMID 11023661, 12734180, 19022820, 19783677, 20064247]
36. REL complex induces transcription of [this gene product] [ExTRI, GEREDB, TRRUST; PMID 11023661, 12734180, 19022820, 19783677, 20064247]
37. RELA complex induces transcription of [this gene product] [ExTRI, GEREDB, TRRUST; PMID 11023661, 12734180, 19022820, 19783677, 20064247]
38. RELA+RELB complex induces transcription of [this gene product] [ExTRI, GEREDB, TRRUST; PMID 11023661, 12734180, 19022820, 19783677, 20064247]
39. RELB complex induces transcription of [this gene product] [ExTRI, GEREDB, TRRUST; PMID 11023661, 12734180, 19022820, 19783677, 20064247]
40. REL+RELA complex induces transcription of [this gene product] [ExTRI, GEREDB, TRRUST; PMID 11023661, 12734180, 19022820, 19783677, 20064247]
41. REL+RELB complex induces transcription of [this gene product] [ExTRI, GEREDB, TRRUST; PMID 11023661, 12734180, 19022820, 19783677, 20064247]
42. PPARG (Peroxisome proliferator-activated receptor gamma) represses transcription of [this gene product] [GEREDB, NTNU.Curated; PMID 11263774, 19046432, 19296842, 22472882]
43. YBX1 (Y-box-binding protein 1) represses transcription of [this gene product] [DoRothEA-A, ExTRI, HTRI, HTRIdb, SIGNOR, TRRUST, DoRothEA confidence A; PMID 10330183, 11274169, 11641401, 17822788]
44. CEBPB (CCAAT/enhancer-binding protein beta) induces transcription of [this gene product] [ExTRI, HTRI, HTRIdb, KEGG, NTNU.Curated, DoRothEA confidence D; PMID 19248099, 22095691, 9115242]
45. ESR1 (Estrogen receptor) induces transcription of [this gene product] [ExTRI, GEREDB, NTNU.Curated, PAZAR, TRRUST, DoRothEA confidence A; PMID 16919424, 18358246, 19185056]
46. JUND (Transcription factor JunD) induces transcription of [this gene product] [ExTRI, GEREDB, HOCOMOCO, JASPAR, NTNU.Curated, TFactS, DoRothEA confidence A; PMID 10779518, 14686613, 16144844]
47. NFKB1 (Nuclear factor NF-kappa-B p105 subunit) induces transcription of [this gene product] [ExTRI, KEGG, RegNetwork, TRED, TRRUST, DoRothEA confidence A; PMID 12734180, 19022820, 20579762]
48. RELA (Transcription factor p65) induces transcription of [this gene product] [GEREDB, TRRUST, DoRothEA confidence D; PMID 12734180, 19022820, 19783677]
49. SMAD3 (SMAD family member 3) induces transcription of [this gene product] [ExTRI, GEREDB, NTNU.Curated, RegNetwork, TRED, DoRothEA confidence D; PMID 12270924, 15084595, 16407850]
50. STAT1 (Signal transducer and activator of transcription 1-alpha/beta) represses transcription of [this gene product] [ExTRI, GEREDB, PAZAR, SIGNOR, TRRUST, DoRothEA confidence A; PMID 10645003, 17179173, 17208315]
51. ERG (Transcriptional regulator ERG) induces transcription of [this gene product] [ExTRI, NTNU.Curated; PMID 8957070, 9334186]
52. FOSL2 (Fos-related antigen 2) induces transcription of [this gene product] [GEREDB, HOCOMOCO, NTNU.Curated, TFactS, DoRothEA confidence A; PMID 10779518, 16144844]
53. HDAC4 (Histone deacetylase 4) represses transcription of [this gene product] [SIGNOR, TRRUST; PMID 17656568, 19423655]
54. LEF1 (Lymphoid enhancer-binding factor 1) induces transcription of [this gene product] [ExTRI, GEREDB, NTNU.Curated, Pavlidis2021; PMID 17971297, 19783677]
55. AR (Androgen receptor) regulates transcription of [this gene product] [DoRothEA-reviews, DoRothEA confidence A; PMID 17721441]
56. CITED2 (Cbp/p300-interacting transactivator 2) represses transcription of [this gene product] [SIGNOR, TRRUST; PMID 12960175]
57. CREB1 (Cyclic AMP-responsive element-binding protein 1) induces transcription of [this gene product] [ExTRI, NTNU.Curated; PMID 22505473]
58. CTNNB1 (Catenin beta-1) induces transcription of [this gene product] [Pavlidis2021; PMID 17971297]
59. ELF3 (ETS-related transcription factor Elf-3) induces transcription of [this gene product] [ExTRI, NTNU.Curated; PMID 22158614]
60. ELK1 (ETS domain-containing protein Elk-1) regulates transcription of [this gene product] [DoRothEA-reviews, DoRothEA confidence A; PMID 19687146]
61. ESR2 (Estrogen receptor beta) induces transcription of [this gene product] [ExTRI, GEREDB, NTNU.Curated; PMID 17612627]
62. FGF2 (Fibroblast growth factor 2) induces transcription of [this gene product] [SIGNOR; PMID 15564063]
63. FOSL1 (Fos-related antigen 1) induces transcription of [this gene product] [ExTRI, NTNU.Curated; PMID 10891395]
64. HDAC9 (Histone deacetylase 9) induces transcription of [this gene product] [TRRUST; PMID 18054336]
65. HES1 (Transcription factor HES-1) induces transcription of [this gene product] [Pavlidis2021; PMID 25733872]
66. ING2 (Inhibitor of growth protein 2) induces transcription of [this gene product] [TRRUST; PMID 19437536]
67. JUNB (Transcription factor JunB) induces transcription of [this gene product] [ExTRI, NTNU.Curated; PMID 15084595]
68. MAF (Transcription factor Maf) induces transcription of [this gene product] [DoRothEA-A, ExTRI, HTRI, HTRIdb, SIGNOR, TRRUST, DoRothEA confidence A; PMID 20067416]
69. MAFB (Transcription factor MafB) induces transcription of [this gene product] [ExTRI, NTNU.Curated; PMID 22961837]
70. NR4A2 (Nuclear receptor subfamily 4 group A member 2) induces transcription of [this gene product] [ExTRI, NTNU.Curated; PMID 22275273]
71. SMAD2 (SMAD family member 2) induces transcription of [this gene product] [ExTRI, NTNU.Curated; PMID 14982932]
72. SP7 (Transcription factor Sp7) induces transcription of [this gene product] [ExTRI, NTNU.Curated; PMID 23185634]
73. SPDEF (SAM pointed domain-containing Ets transcription factor) represses transcription of [this gene product] [SIGNOR; PMID 22761428]
74. TP53 (Cellular tumor antigen p53) represses transcription of [this gene product] [ExTRI, NTNU.Curated, RegNetwork, TRED, DoRothEA confidence D; PMID 10753945]
75. ZNF384 (Zinc finger protein 384) induces transcription of [this gene product] [ExTRI, GEREDB, NTNU.Curated; PMID 16868967]
76. hsa-miR-143 targets the mRNA of [this gene product] [miRTarBase; PMID 21427707, 23732700]
77. hsa-miR-100 targets the mRNA of [this gene product] [miRTarBase; PMID 19396866]
78. hsa-miR-125b targets the mRNA of [this gene product] [miRTarBase; PMID 22782903]
79. hsa-miR-127 targets the mRNA of [this gene product] [miRTarBase; PMID 23762330]
80. hsa-miR-27b targets the mRNA of [this gene product] [miRTarBase, miRecords; PMID 20131257]
81. hsa-miR-579-3p targets the mRNA of [this gene product] [miRTarBase; PMID 33408506]
82. hsa-miR-675 targets the mRNA of [this gene product] [miRTarBase; PMID 33513878]
83. hsa-miR-9 targets the mRNA of [this gene product] [miR2Disease, miRTarBase; PMID 19008124]
84. Cleavage at Gly54 by MMP14 [HPRD; PMID 8663255]
85. Cleavage at Glu103 by MMP14 [HPRD; PMID 8663255]
86. Binding partners, no direction known: DIXDC1 [KEGG]; [this gene product] [HINT, HPRD; PMID 10074939, 15734640, 15734645, 15780611, 16005220, 16603129, 17606376, 17623656, 19422229, 19692239, 20005097, 20726512, 21370305, 21669521, 21937229, 22017539, 22153941, 23810497, 23913860, 25192810, 25264600, 25330343, 27966948, 28653849, 30615822]; POSTN [KEGG]

Intercellular roles and location: ecm, ecm regulator, extracellular, receptor, secreted, secreted enzyme, secreted peptidase
NetPath pathways: Advanced glycation end-products (AGE/RAGE)

Target: MMP13
Identifier: P45452
Protein name: Collagenase 3